Organism: Homo sapiens
Source: OmniPath curated transcription factor targets

Targets, with the resources that list them (4):
- TRIM28 (tripartite motif containing 28): CollecTRI, DoRothEA, ExTRI, TRRUST; PMID 15596820, 17079232, 22975076, 23991171
- ATXN2 (ataxin 2): CollecTRI, DoRothEA, ExTRI, TRRUST; PMID 20926453
- RBBP8 (RB binding protein 8, endonuclease): CollecTRI, DoRothEA, TRRUST; PMID 20713352
- HMGA2 (high mobility group AT-hook 2): CollecTRI, DoRothEA, ExTRI, TRRUST; PMID 20007691

Transcription factor: ZNF350 (zinc finger protein 350)
